Organism: Homo sapiens
Source: CollecTRI2
Regulator class: candidate transcription cofactor
Content: signed links from curated resources and from text mining of abstracts (ExTRI2); counts in brackets are statements of an increase or a decrease

Activated targets (2):
- FOS (Fos proto-oncogene, AP-1 transcription factor subunit): ExTRI2 (3 up, 0 down); PMID 29093345
- HPGD (15-hydroxyprostaglandin dehydrogenase): ExTRI2; PMID 21334450

Regulator: PTGES3 (prostaglandin E synthase 3)
